EC 2.7.7.48: RNA-directed RNA polymerase (BRENDA) (part 15 of 17)
Reaction: nucleoside triphosphate + RNAn = diphosphate + RNAn+1

Protein in Lassa mammarenavirus: studied in [Hass 2008]
Natural substrates and products in Lassa mammarenavirus: the RNA-dependent RNA polymerase of arenaviruses is an integral part of the L protein, a 200-kDa multifunctional and multidomain protein, structure and function of the Lassa virus RdRp domain, folding model of thedomain, overview [Hass 2008]
Substrates and products in Lassa mammarenavirus: residues K1127, R1134, E1135, L1136, D1140, and K1144, D1193, G1298, S1333, D1334, D1335, and K1376 from different subunits might be involved in catalysis [Hass 2008]
Expression in Lassa mammarenavirus: large-scale mutagenesis of the RdRp domain of Lassa virus L protein, overview. Mutation of two adjacent residues in the putative palm-thumb subdomain junction, G1394 and D1395, by PCR-based mutagenesis in strain AV, lead to a defect in mRNA synthesis but do not affect antigenomic RNA synthesis. Clear dominant-negative effects are only seen with mutants affecting residues in motifs pre-A with K1127, R1134, E1135, L1136, D1140, and K1144, A with D1193, B with G1298, C with S1333, D1334, and D1335, and D with K1376, overview [Hass 2008]
Subunits in Lassa mammarenavirus: the RNA-dependent RNA polymerase of arenaviruses is an integral part of the L protein, a 200-kDa multifunctional and multidomain protein, structure and function of the Lassa virus RdRp domain, folding model of the domain, overview [Hass 2008]
Cloning in Lassa mammarenavirus: sequence comparisons, expression of mutant enzymes in BHK cells [Hass 2008]
Names used in Lassa mammarenavirus: RDRP [Hass 2008]; RNA polymerase [Hass 2008]; RNA-dependent RNA polymerase [Hass 2008]

Protein in Enterovirus D68: studied in [Li 2020]
Natural substrates and products in Enterovirus D68: nucleoside triphosphate + RNAn -> diphosphate + RNAn+1 [Li 2020]
Inhibitors (-) in Enterovirus D68: NADPH (the inhibitor occupies the RNA template binding channel of Human enterovirus D68 enzyme (RdRp) with a binding pocket. Residues involved in the NADPH binding pocket of EV-D68 RdRp are highly conserved in RdRps of enteroviruses. The enzyme activity decreases when titrated with NADPH in vitro) [Li 2020]
Function in Enterovirus D68: drug target (the enzyme is considered as a promising target for specific antiviral therapeutics) [Li 2020]; physiological function (the enzyme is central for viral genome replication) [Li 2020]
Crystal structure in Enterovirus D68: sitting drop vapor diffusion method at 14°C, crystal structure of the enzyme (RdRp) in the apo state and in complex with the inhibitor NADPH [Li 2020]
Cloning in Enterovirus D68: expression in Escherichia coli BL21 (DE3) [Li 2020]
Names used in Enterovirus D68: RDRP [Li 2020]; RNA-dependent RNA polymerase [Li 2020]

Protein in Encephalomyocarditis virus: BHK-21 cells infected with [Traub 1976]
Substrates and products in Encephalomyocarditis virus: nucleoside triphosphate + RNAn -> diphosphate + RNAn+1 (the enzyme does not manifest strict specificity towards EMC RNA template. It can use also Qbeta RNA, rRNA of BHK cells or poly(C)) [Traub 1976]
Metals and ions in Encephalomyocarditis virus: Mg2+ (strict dependence on Mg2+) [Traub 1976]; Mn2+ (can not efficiently replace Mg2+) [Traub 1976]
Specific activity in Encephalomyocarditis virus: 0.00184 µmol/min/mg [Traub 1976]
Localisation in Encephalomyocarditis virus: the enzyme is closely associated with the smooth membranes of infected BHK-21 cells [Traub 1976]
pH optimum in Encephalomyocarditis virus: 8 [Traub 1976]
Stability in Encephalomyocarditis virus: the isolated enzyme is very labile [Traub 1976]

Protein in Cowpea mosaic virus: cowpea leaf infected with [Zabel 1974]
Substrates and products in Cowpea mosaic virus: nucleoside triphosphate + RNAn -> diphosphate + RNAn+1 [Zabel 1974]
Metals and ions in Cowpea mosaic virus: Mg2+ (required) [Zabel 1974]; Mg2+ (optimal concentration is 8-20 mM) [Zabel 1974]; Mn2+ (poor substitute for Mg2+) [Zabel 1974]
Inhibitors (-) in Cowpea mosaic virus: (NH4)2SO4 (above 60 mM) [Zabel 1974]
pH optimum in Cowpea mosaic virus: 8.2 [Zabel 1974]
pH range in Cowpea mosaic virus: 7.3-9.1 (pH 7.3: about 45% of maximal activity, pH 9.1: about 80% of maximal activity) [Zabel 1974]

Protein in bamboo mosaic virus: studied in [Li 1998]
Natural substrates and products in bamboo mosaic virus: nucleoside triphosphate + RNAn -> diphosphate + RNAn+1 (the enzyme should be involved in the replication of BaMV) [Li 1998]
Substrates and products in bamboo mosaic virus: nucleoside triphosphate + RNAn -> diphosphate + RNAn+1 [Li 1998]
Variants in bamboo mosaic virus: RNA-dependent RNA polymerase activity remains in truncated proteins coding for the amino acids from position 514 or 893 to the C terminus [Li 1998]
Subunits in bamboo mosaic virus: x * 155000, SDS-PAGE [Li 1998]
Molecular weight in bamboo mosaic virus: 155000 Da (x * 155000, SDS-PAGE) [Li 1998]
Cloning in bamboo mosaic virus: expression in Escherichia coli [Li 1998]
Purification in bamboo mosaic virus: recombinant enzyme expressed in Escherichia coli [Li 1998]

Protein in Nicotiana glutinosa: C1I213 (group I RDR) [Liu 2009b]
Function in Nicotiana glutinosa: physiological function (RDRs play a key role in RNA silencing, heterochromatin formation and natural gene regulation. It may play an important role in response to biotic and abiotic stresses) [Liu 2009b]
Expression in Nicotiana glutinosa: up-regulated (transcripts of NgRDR1 can be induced by biotic stresses, such as exogenous signaling molecules including salicylic acid and analogues, hydrogen peroxide, and methyl jasmonate. NgRDR1 expression can be up-regulated by potato virus Y, tobacco mosaic virus, and cucumber mosaic virus, but not by potato virus X. Besides, different kinds of fungi can also induce NgRDR1 expression, expression profiles of NgRDR1 under abiotic stresses, overview) [Liu 2009b]
Source tissue in Nicotiana glutinosa: seedling [Liu 2009b]
Cloning in Nicotiana glutinosa: NgRDR1, DNA and amino acid sequence determination and analysis, semi-quantitative RT-PCR analysis, genetic structure, sequence comparisons, and phylogenetic tree [Liu 2009b]
Names used in Nicotiana glutinosa: NgRDR1 [Liu 2009b]; RDR [Liu 2009b]; RNA-dependent RNA polymerase [Liu 2009b]

Protein in Zea mays: studied in [Hale 2009]
Function in Zea mays: metabolism (Pol IV functions independently of the small RNA accumulation facilitated by RMR1 and RDR2. RMR1, RNA-directed DNA methylation factor, acts upstream of the RNA-dependent RNA polymerase, RDR2. While transposon-like sequences may be a common target of the maize RdDM pathway, the RMR1 and RDR2 proteins act differently with respect to their roles in mediating the type of trans-regulation induced by inverted repeats) [Hale 2009]
Variants in Zea mays: non-polyadenylated transcripts from a sampling of long-terminal repeat, LTR, retrotransposons are lost in rdr2 mutants [Hale 2009]
Names used in Zea mays: MOP1 [Hale 2009]; Pol IV [Hale 2009]; RDR2 [Hale 2009]; RNA polymerase IV [Hale 2009]; RNA-dependent RNA polymerase [Hale 2009]

Protein in Infectious bursal disease virus: studied in [Garriga 2013]
Natural substrates and products in Infectious bursal disease virus: nucleoside triphosphate + RNAn -> diphosphate + RNAn+1 [Garriga 2013]
Substrates and products in Infectious bursal disease virus: nucleoside triphosphate + RNAn -> diphosphate + RNAn+1 (rNTP substrate binding structure, multistep model of nucleotide incorporation, overview) [Garriga 2013]
Activators (+) in Infectious bursal disease virus: the HCV replication reaction in vitro is stimulated by the protein NS5A in a template-specific manner [Garriga 2013]
Function in Infectious bursal disease virus: overall enzyme structure analysis from crystal structure, PDB IDs 2PUS and 2R70. Structure solution of RdRP-RNA-rNTP complexes, conformational changes in the B-loop of RdRP, overview [Garriga 2013]; physiological function (role of motif B loop in allosteric regulation of RNA-dependent RNA polymerization activity, allosteric factors regulating B-loop dynamics) [Garriga 2013]
Subunits in Infectious bursal disease virus: open and closed enzyme conformation, and enzyme domain structure, structure-function relationship, overview [Garriga 2013]
Names used in Infectious bursal disease virus: RDRP [Garriga 2013]

Protein in infectious pancreatic necrosis virus: VP1 (P22173) (a birnavirus) [Garriga 2013]
Natural substrates and products in infectious pancreatic necrosis virus: nucleoside triphosphate + RNAn -> diphosphate + RNAn+1 [Garriga 2013]
Substrates and products in infectious pancreatic necrosis virus: nucleoside triphosphate + RNAn -> diphosphate + RNAn+1 (rNTP substrate binding structure, multistep model of nucleotide incorporation, overview) [Garriga 2013]
Activators (+) in infectious pancreatic necrosis virus: the HCV replication reaction in vitro is stimulated by the protein NS5A in a template-specific manner [Garriga 2013]
Function in infectious pancreatic necrosis virus: overall enzyme structure analysis from crystal structure, PDB ID 3ZED. Structure solution of RdRP-RNA-rNTP complexes, open and closed conformations of the B-loop in IBDV VP, overview [Garriga 2013]; physiological function (role of motif B loop in allosteric regulation of RNA-dependent RNA polymerization activity, allosteric factors regulating B-loop dynamics) [Garriga 2013]
Subunits in infectious pancreatic necrosis virus: open and closed enzyme conformation, and enzyme domain structure, structure-function relationship, overview [Garriga 2013]
Names used in infectious pancreatic necrosis virus: RDRP [Garriga 2013]

Protein in influenza C virus: studied in [Hengrung 2015]
Natural substrates and products in influenza C virus: nucleoside triphosphate + RNAn -> diphosphate + RNAn+1 [Hengrung 2015]
Substrates and products in influenza C virus: nucleoside triphosphate + RNAn -> diphosphate + RNAn+1 (replication occurs through de novo initiation and involves a complementary RNA intermediate) [Hengrung 2015]
Function in influenza C virus: polymerase FluPol is composed of three polypeptides: PB1, PB2 and PA/P3. PB1 houses the polymerase active site, whereas PB2 and PA/P3 contain, respectively, cap-binding and endonuclease domains required for transcription initiation by cap-snatching. Comparison of apo-FluPolC with promoter-bound FluPolA, overview [Hengrung 2015]; physiological function (negative-sense RNA viruses, such as influenza, encode large, multidomain RNA-dependent RNA polymerases that can both transcribe and replicate the viral RNA genome. Replication occurs through de novo initiation and involves a complementary RNA intermediate) [Hengrung 2015]
Subunits in influenza C virus: polymerase FluPol is composed of three polypeptides: PB1, PB2 and PA/P3. PB1 houses the polymerase active site, whereas PB2 and PA/P3 contain, respectively, cap-binding and endonuclease domains required for transcription initiation by cap-snatching. The apo-enzyme in closed conformation forms a compact particle with PB1 at its centre, capped on one face by PB2 and clamped between the two globular domains of P3. The endonuclease domain of P3 and the domains within the carboxy-terminal two-thirds of PB2 are completely rearranged. The cap-binding site is occluded by PB2, resulting in a conformation that is incompatible with transcription initiation. Tremendous flexibility of the protein complex. Comparison of apo-FluPolC with promoter-bound FluPolA [Hengrung 2015]
Crystal structure in influenza C virus: purified apo-FluPol in closed conformation, sitting-drop vapour-diffusion, protein:precipitant ratio of 2:1, mixing of 5 mg/ml protein with either 70% v/v Morpheus G2, supplemented with 0%-1% 1 M NaOH, to generate P43212 crystals, or with crystal-seeds and 0.2 M NaCl, 0.1 M Na-HEPES, pH 7.5, and 25% w/v PEG 4000 for P212121 crystals, 20°C, heavy atom derivatization by P43212 crystals soaking in a solution of gold(I) potassium cyanide dissolved in mother liquor, for 2-3 h at 20°C, X-ray diffraction structure determination and analysis at 3.9 A resolution [Hengrung 2015]
Names used in influenza C virus: FluPol [Hengrung 2015]

Protein in Rice stripe tenuivirus: studied in [Zhao 2015]
Natural substrates and products in Rice stripe tenuivirus: the C-terminal fragment can interact with the viral nucleocapsid protein, the N-terminal 50 amino acids of nucleocapsid protein are responsible for the NP-RdRp interaction [Zhao 2015]
Function in Rice stripe tenuivirus: physiological function (the RNA-dependent RNA polymerase of rice stripe virus is critical for both the transcription and replication of the viral genome) [Zhao 2015]
Localisation in Rice stripe tenuivirus: analysis of cellular localization in transfected Spodoptera frugiperda Sf9 cells of the three recombinant RdRp fragments and their interactions with nucleocapsid protein, overview. All three RdRp fragments display punctuate staining patterns in the cytoplasm, and the C-terminal fragment colocalizes with the nucleocapsid protein in the perinuclear region, but only the C-terminal fragment can interact with the nucleocapsid protein [Zhao 2015]
Cloning in Rice stripe tenuivirus: for recombinant expression in Spodoptera frugiperda Sf9 cells via baculovius transfection method, RSV RdRp is split into three pieces, since expression of the full protein cannot be achieved, expression as N-terminally His-tagged proteins or as GFP-fusion proteins [Zhao 2015]
Names used in Rice stripe tenuivirus: RDRP [Zhao 2015]; RNA-dependent RNA polymerase [Zhao 2015]; RSV RdRp [Zhao 2015]

Protein in Foxtail mosaic potexvirus: Chenopodium guinoa infected with [Rouleau 1993]
Substrates and products in Foxtail mosaic potexvirus: nucleoside triphosphate + RNAn -> diphosphate + RNAn+1 [Rouleau 1993]
Metals and ions in Foxtail mosaic potexvirus: Mg2+ (the enzyme is strictly dependent on presence of Mg2+, optimal activity in presence of 5 mM MgCl2) [Rouleau 1993]
Localisation in Foxtail mosaic potexvirus: membrane fraction of Chenopodium guinoa infected with foxtail mosaic potexvirus [Rouleau 1993]
Stability in Foxtail mosaic potexvirus: the enzyme withstands several freeze-thaw cycles [Rouleau 1993]
Storage in Foxtail mosaic potexvirus: -70°C, stored for several months without any detectable loss of activity [Rouleau 1993]
Purification in Foxtail mosaic potexvirus: partial [Rouleau 1993]

Protein in Enterobacteria phage GA: Escherichia coli infected with [Yonesaki 1981]
Substrates and products in Enterobacteria phage GA: nucleoside triphosphate + RNAn -> diphosphate + RNAn+1 [Yonesaki 1981]
Inhibitors (-) in Enterobacteria phage GA: activity is lowered at ionic strength of 0.1 [Yonesaki 1981]; RNase (RNAse A, 0.01 mg/ml, or Rnase T1, 0.002 mg/ml, inhibit the reaction by 90-95%) [Yonesaki 1981]
Subunits in Enterobacteria phage GA: the enzyme contains four different subunits: I, II, II and IV. The molecular weights of which are 74000 Da, 60000 Da, 47000 Da and 36000 Da, respectively. Three of them, I, III and IV are host-coded proteins, ribosomal protein S1 and elongation factor Tu(III) and Ts(IV) [Yonesaki 1981]
Storage in Enterobacteria phage GA: -20°C, 25% glycerol, half-life is 2 months [Yonesaki 1981]; 0°C, 25% glycerol, half-life is 10 d [Yonesaki 1981]

Protein in Grapevine leafroll-associated virus: i.e. GLRaV-Pr, an isolate from Greek grapevines, Vitis vinifera cv. Mantilaria, belongs to the Ampelovirus group [Maliogka 2009]
Subunits in Grapevine leafroll-associated virus: x * 58200, about, sequence calculation [Maliogka 2009]; the enzyme is part, as RdRp_2 domain, of a 253-kDa polyprotein that also contains a papain-like protease, a methyltransferase, AlkB and helicase domains, a 5.2-kDa hydrophobic protein, a 58.5-kDa heat shock 70 protein homologue, a 60-kDa protein, a 30-kDa coat protein, and a 23-kDa protein [Maliogka 2009]
Molecular weight in Grapevine leafroll-associated virus: 58200 Da (x * 58200, about, sequence calculation) [Maliogka 2009]
Cloning in Grapevine leafroll-associated virus: RdRp_2, genome organization analysis, and nucleotide and amino acid sequence determination and analysis, phylogenetic analysis, recombinant expression of the His-tagged protein in Escherichia coli strain M15 [Maliogka 2009]
Purification in Grapevine leafroll-associated virus: recombinant His-tagged RdRp_2 from Escherichia coli strain M15 by nickel affiniity chromatography [Maliogka 2009]
Names used in Grapevine leafroll-associated virus: RNA-dependent RNA polymerase [Maliogka 2009]

Protein in Nipah henipavirus: studied in [Fuentes 2010]; NiV [Ciancanelli 2009]
Natural substrates and products in Nipah henipavirus: the enzyme consists of the phosphoprotein and the large protein, that are both essential for viral synthesis [Fuentes 2010]
Activators (+) in Nipah henipavirus: phosphoprotein P (P is essential for RNA-dependent RNA polymerase function as cofactor. The amino terminus of P is essential for its function in a minireplicon assay. It binds to STAT1 and inhibits interferon-induced Tyr phosphorylation of STAT1, which is not required for P polymerase cofactor function, since mutations in the STAT1 binding motif of P, e.g. G121E, do not affect RNA polymerase function, but abrogate STAT1 inhibition, overview. The gene for NiV P encodes functions that sequester inactive STAT1 in the nucleus, preventing its activation and suggest that the W protein is the dominant inhibitor of STAT1 in NiV-infected cells) [Ciancanelli 2009]
Post-translational modification in Nipah henipavirus: phosphoprotein (the enzyme consists of the phosphoprotein and the large protein, phosphorylation of the phosphoprotein at the CKII sites is not required, while phosphorylation by host kinases AKT1 and PLK1 are critical for paramyxovirus RNA synthesis with a regulatory role) [Fuentes 2010]
Subunits in Nipah henipavirus: the enzyme consists of the phosphoprotein and the large protein, that are both essential for viral synthesis [Fuentes 2010]
Names used in Nipah henipavirus: RNA-dependent RNA polymerase [Fuentes 2010, Ciancanelli 2009]

Protein in Flock house virus: i.e. FHV [Stapleford 2009]
Natural substrates and products in Flock house virus: enzyme-host membrane interactions are an initial step of FHV RNA replication complex assembly, overview [Stapleford 2009]
Substrates and products in Flock house virus: the enzyme translates in vitro rapidly. It specifically associates with mitochondria isolated from yeast, insect, and mammalian cells, temperature-dependently but independent of protease-sensitive mitochondrial outer membrane components or the host mitochondrial import machinery. The enzyme preferentially binds to specific anionic phospholipids, in particular the mitochondrion-specific phospholipid cardiolipin [Stapleford 2009]
Function in Flock house virus: physiological function (the FHV RNA-dependent RNA polymerase, protein A, is the only viral protein necessary for genome replication in the budding yeast Saccharomyces cerevisiae) [Stapleford 2009]
Source tissue in Flock house virus: the viral replication complex assembles on the host mitochondrial outer membrane, the enzyme preferentially binds to specific anionic phospholipids, in particular the mitochondrion-specific phospholipid cardiolipin [Stapleford 2009]
Names used in Flock house virus: RNA polymerase [Stapleford 2009]; RNA-dependent RNA polymerase [Stapleford 2009]

Protein in Mengo virus: studied in [Shatskaya 2013a]
Variants in Mengo virus: W460A (activity comparable to wild-type) [Shatskaya 2013a]; W460F (activity comparable to wild-type) [Shatskaya 2013a]; W460Y (activity comparable to wild-type) [Shatskaya 2013a]
Subunits in Mengo virus: x * 52000, SDS-PAGE [Shatskaya 2013a]
Molecular weight in Mengo virus: 52000 Da (x * 52000, SDS-PAGE) [Shatskaya 2013a]
Cloning in Mengo virus: expression in Escherichia coli [Shatskaya 2013a]

Protein in Murine norovirus: studied in [Mastrangelo 2012]
Substrates and products in Murine norovirus: GTP + poly(C) -> diphosphate + ? (use of poly(C) as template annealed with oligoG12 as primer) [Mastrangelo 2012]
Inhibitors (-) in Murine norovirus: 8,8'-[carbonylbis(iminobenzene-3,1-diylcarbonylimino)]dinaphthalene-1,3,5-trisulfonic acid [Mastrangelo 2012]; suramin [Mastrangelo 2012]
IC50 in Murine norovirus: 0.00007 mM for suramin (wild-type, pH 7.5, 30°C) [Mastrangelo 2012]; 0.0002 mM for suramin (mutant Y41A, pH 7.5, 30°C) [Mastrangelo 2012]
Crystal structure in Murine norovirus: in-silico docking search of inhibitors. The location of inhibitors 8,8'-[carbonylbis(iminobenzene-3,1-diylcarbonylimino)]dinaphthalene-1,3,5-trisulfonic acid and Suramin inner head is stabilized by offset-tilted aromatic/aromatic interaction with residue Trp42 [Mastrangelo 2012]

Protein in Zaire ebolavirus: A0A068J9B1 [Tchesnokov 2019]
Substrates and products in Zaire ebolavirus: ATP + RNAn => diphosphate + RNAn+1 [Tchesnokov 2019]; remdesivir triphosphate + RNAn => diphosphate + RNAn 3'-remdesivir [Tchesnokov 2019]
Inhibitors (-) in Zaire ebolavirus: remdesivir triphosphate (the inhibitor causes a delayed chain termination at position i+5) [Tchesnokov 2019]
KM in Zaire ebolavirus: 0.0015 mM for ATP (pH 8, 30°C) [Tchesnokov 2019]; 0.0057 mM for remdesivir triphosphate (pH 8, 30°C) [Tchesnokov 2019]
Names used in Zaire ebolavirus: RNA-directed RNA polymerase L [Tchesnokov 2019]

Protein in Kunjin virus: Vero cells infected with [Chu 1987]
Substrates and products in Kunjin virus: nucleoside triphosphate + RNAn -> diphosphate + RNAn+1 (incorporation is more dependent on exogenopus UTP and GTP than ATP or CTP) [Chu 1987]
Metals and ions in Kunjin virus: Mg2+ (optimal activity at 10-12 mM) [Chu 1987]
Stability in Kunjin virus: after one cycle of freezing at -70°C and thawing, the activity is about 90% of the unfrozen control, but is reduced to 40-50% after two cycles [Chu 1987]; enzyme is crude extract is very stable [Chu 1987]
Storage in Kunjin virus: 4°C, storage for 2-3 d after a freeze-thaw cycle, stable [Chu 1987]

Protein in Murine hepatitis virus: mouse cells infected with [Brayton 1984]; delayed brain tumor cell monolayers infected with MHV A59 [Brockway 2003]
Substrates and products in Murine hepatitis virus: nucleoside triphosphate + RNAn -> diphosphate + RNAn+1 [Brayton 1984, Brockway 2003]
Localisation in Murine hepatitis virus: membranes of infected mouse cells [Brayton 1984]; RNA-dependent RNA polymerase activity is mediated on membrane-bound replication complexes in the host cell cytoplasm, not an integral membrane protein but tightly associated with membranes [Brockway 2003]
Cloning in Murine hepatitis virus: the pol domain of gene 1 is cloned and expressed in cells as a fusion with green fluorescent protein, termed Gpol [Brockway 2003]

Protein in La France isometric virus: Agaricus bisporus infected with [Goodin 1997]
Natural substrates and products in La France isometric virus: nucleoside triphosphate + RNAn -> diphosphate + RNAn+1 (the enzyme is probably a transcriptase engaged in the synthesis of ssRNA transcripts corresponding to each of the virion-associated dsRNAs) [Goodin 1997]
Substrates and products in La France isometric virus: nucleoside triphosphate + RNAn -> diphosphate + RNAn+1 [Goodin 1997]
Metals and ions in La France isometric virus: Mg2+ (maximal activity in presence of) [Goodin 1997]
Inhibitors (-) in La France isometric virus: the enzyme is resistant to inhibitors of DNA-dependent RNA polymerase activity: actinomycin D, alpha-amanitin and rifampin [Goodin 1997]
Source tissue in La France isometric virus: tissue of Agaricus bisporus [Goodin 1997]

Protein in unidentified influenza virus: studied in [Honda 2007]
Substrates and products in unidentified influenza virus: nucleoside triphosphate + RNAn -> diphosphate + RNAn+1 [Honda 2007]
Inhibitors (-) in unidentified influenza virus: ErbB3-binding protein 1 (specifically interacts with the catalytic subunit PB1 of influenza virus RNA polymerase near the catalytic site for RNA polymerization) [Honda 2007]
Names used in unidentified influenza virus: 3P complex [Honda 2007]; RNA-dependent RNA polymerase (consists of three viral proteins, PB1, PB2, and PA) [Honda 2007]; transcriptase [Honda 2007]

Protein in Hepacivirus C NS5B: NS5B [Kanamori 2010]; studied in [Cakir 2015]; strains jfh1 and j6, genotype 2a HCV [Garriga 2013]
Natural substrates and products in Hepacivirus C NS5B: nucleoside triphosphate + RNAn -> diphosphate + RNAn+1 [Cakir 2015, Garriga 2013]
Substrates and products in Hepacivirus C NS5B: the viral enzyme binds to its coding region RNA stem-loop structure, 5BSL3.2, and its negative strand, enzyme and RNA interaction is an important step in viral RNA replication, overview [Kanamori 2010]; nucleoside triphosphate + RNAn -> diphosphate + RNAn+1 (rNTP substrate binding structure, multistep model of nucleotide incorporation, overview) [Garriga 2013]

Protein in Chinese Rape Mosaic Virus: i.e. ORMV, a tobamovirus taxonomically distinct from the type member of the genus, cultivated on Nicotiana benthamiana and Nicotiana tabacum plants [Mansilla 2009]
Natural substrates and products in Chinese Rape Mosaic Virus: systemic necrotic spotting induced by ORMV in tobacco maps to the RdRp polymerase domain, comparison of necrotic lesions of wild-type and chimeric mutant virusses [Mansilla 2009]
Variants in Chinese Rape Mosaic Virus: construction of several chimeras of a tobacco mosaic virus/oilseed rape mosaic virus RdRp chimeric mutant, the R-54k chimera consiting of a hybrid TMV-ORMV RdRp gene, and MP and CP genes of TMV, with an ORMV polymerase domain. Arabidopsis thaliana plants, RLD and Can-0 ecotypes, give nonuniform responses when inoculated with the chimeras [Mansilla 2009]
Cloning in Chinese Rape Mosaic Virus: expression of recombinant enzyme chimeras by in vitro transcription [Mansilla 2009]
Names used in Chinese Rape Mosaic Virus: RDRP [Mansilla 2009]; RNA-dependent RNA-polymerase [Mansilla 2009]

References:
[Traub 1976] Traub, A.; Diskin, B.; Rosenberg, H.; Kalmar, E. Isolation and properties of the replicase of Encephalomyocarditis virus (1976), J. Virol., 18, 375-382.
[Zabel 1974] Zabel, P.; Weenen-Swaans, H.; van Kammen, A. In vitro replication of Cowpea mosaic virus RNA: I. Isolation and properties of the membrane-bound replicase (1974), J. Virol., 14, 1049-1055.
[Chu 1987] Chu, P.W.G.; Westaway, E.G. Characterization of Kunjin virus RNA-dependent RNA polymerase: reinitiation of synthesis in vitro (1987), Virology, 157, 330-337.
[Rouleau 1993] Rouleau, M.; Bancroft, J.B.; Mackie, G.A. Partial purification and characterization of Foxtail mosaic potexvirus RNA-dependent RNA polymerase (1993), Virology, 197, 695-703.
[Brayton 1984] Brayton, P.R.; Stohlman, S.A.; Lai, M.M.C. Further characterization of Mouse hepatitis virus RNA-dependent RNA polymerases (1984), Virology, 133, 197-201.
[Yonesaki 1981] Yonesaki, T.; Haruna, I. In vitro replication of Bacteriophage GA RNA. Subunit structure and catalytic properties of GA replicase (1981), J. Biochem., 89, 741-750.
[Brockway 2003] Brockway, S.M.; Clay, C.T.; Lu, X.T.; Denison, M.R. Characterization of the expression, intracellular localization, and replication complex association of the putative Mouse hepatitis virus RNA-dependent RNA polymerase (2003), J. Virol., 77, 10515-10527.
[Goodin 1997] Goodin, M.M.; Schlagnhaufer, B.; Weir, T.; Romaine, C.P. Characterization of an RNA-dependent RNA polymerase activity associated with La France isometric virus (1997), J. Virol., 71, 2264-2269.
[Li 1998] Li, Y.I.; Cheng, Y.M.; Huang, Y.L.; Tsai, C.H.; Hsu, Y.H.; Meng, M. Identification and characterization of the Escherichia coli-expressed RNA-dependent RNA polymerase of Bamboo mosaic virus (1998), J. Virol., 72, 10093-10099.
[Honda 2007] Honda, A.; Okamoto, T.; Ishihama, A. Host factor Ebp1: selective inhibitor of influenza virus transcriptase (2007), Genes Cells, 12, 133-142.
[Maliogka 2009] Maliogka, V.I.; Dovas, C.I.; Lotos, L.; Efthimiou, K.; Katis, N.I. Complete genome analysis and immunodetection of a member of a novel virus species belonging to the genus Ampelovirus (2009), Arch. Virol., 154, 209-218.
[Fuentes 2010] Fuentes, S.M.; Sun, D.; Schmitt, A.P.; He, B. Phosphorylation of paramyxovirus phosphoprotein and its role in viral gene expression (2010), Future Microbiol., 5, 9-13.
[Kanamori 2010] Kanamori, H.; Yuhashi, K.; Ohnishi, S.; Koike, K.; Kodama, T. RNA dependent RNA polymerase of hepatitis C virus binds to its coding region RNA stem-loop structure, 5BSL3.2, and its negative strand (2010), J. Gen. Virol., 91, 1207-1212.
[Hass 2008] Hass, M.; Lelke, M.; Busch, C.; Becker-Ziaja, B.; Guenther, S. Mutational evidence for a structural model of the Lassa virus RNA polymerase domain and identification of two residues, Gly1394 and Asp1395, that are critical for transcription but not replication of the genome (2008), J. Virol., 82, 10207-10217.
[Stapleford 2009] Stapleford, K.A.; Rapaport, D.; Miller, D.J. Mitochondrion-enriched anionic phospholipids facilitate flock house virus RNA polymerase membrane association (2009), J. Virol., 83, 4498-4507.
[Ciancanelli 2009] Ciancanelli, M.J.; Volchkova, V.A.; Shaw, M.L.; Volchkov, V.E.; Basler, C.F. Nipah virus sequesters inactive STAT1 in the nucleus via a P gene-encoded mechanism (2009), J. Virol., 83, 7828-7841.
[Mansilla 2009] Mansilla, C.; Sanchez, F.; Padgett, H.S.; Pogue, G.P.; Ponz, F. Chimeras between oilseed rape mosaic virus and tobacco mosaic virus highlight the relevant role of the tobamoviral RdRp as pathogenicity determinant in several hosts (2009), Mol. Plant Pathol., 10, 59-68.
[Liu 2009b] Liu, Y.; Gao, Q.; Wu, B.; Ai, T.; Guo, X. NgRDR1, an RNA-dependent RNA polymerase isolated from Nicotiana glutinosa, was involved in biotic and abiotic stresses (2009), Plant Physiol. Biochem., 47, 359-368.
[Hale 2009] Hale, C.J.; Erhard, K.F.; Lisch, D.; Hollick, J.B. Production and processing of siRNA precursor transcripts from the highly repetitive maize genome (2009), PLoS Genet., 5, e1000598.
[Shatskaya 2013a] Shatskaya, G.S.; Drutsa, V.L.; Koroleva, O.N.; Osterman, I.A.; Dmitrieva, T.M. Investigation of activity of recombinant mengovirus RNA-dependent RNA polymerase and its mutants (2013), Biochemistry (Moscow), 78, 96-101.
[Mastrangelo 2012] Mastrangelo, E.; Pezzullo, M.; Tarantino, D.; Petazzi, R.; Germani, F.; Kramer, D.; Robel, I.; Rohayem, J.; Bolognesi, M.; Milani, M. Structure-based inhibition of norovirus RNA-dependent RNA polymerases (2012), J. Mol. Biol., 419, 198-210.
[Cakir 2015] Cakir, G.; Kuecuekguezel, I.; Guhamazumder, R.; Tatar, E.; Manvar, D.; Basu, A.; Patel, B.A.; Zia, J.; Talele, T.T.; Kaushik-Basu, N. Novel 4-thiazolidinones as non-nucleoside inhibitors of hepatitis C virus NS5B RNA-dependent RNA polymerase (2015), Arch. Pharm., 348, 10-22.
[Garriga 2013] Garriga, D.; Ferrer-Orta, C.; Querol-Audi, J.; Oliva, B.; Verdaguer, N. Role of motif B loop in allosteric regulation of RNA-dependent RNA polymerization activity (2013), J. Mol. Biol., 425, 2279-2287.
[Hengrung 2015] Hengrung, N.; El Omari, K.; Serna Martin, I.; Vreede, F.T.; Cusack, S.; Rambo, R.P.; Vonrhein, C.; Bricogne, G.; Stuart, D.I.; Grimes, J.M.; Fodor, E. Crystal structure of the RNA-dependent RNA polymerase from influenza C virus (2015), Nature, 527, 114-117.
[Zhao 2015] Zhao, S.; Hao, J.; Xue, Y.; Liang, C. Intracellular localization of rice stripe virus RNA-dependent RNA polymerase and its interaction with nucleocapsid protein (2015), Virus Genes, 51, 423-429.
[Tchesnokov 2019] Tchesnokov, E.P.; Feng, J.Y.; Porter,D.P.; Götte, D. Mechanism of inhibition of Ebola virus RNA-dependent RNA polymerase by remdesivir (2019), Viruses, 11, 326 .
[Li 2020] Li, L.; Wang, M.; Chen, Y.; Hu, T.; Yang, Y.; Zhang, Y.; Bi, G.; Wang, W.; Liu, E.; Han, J.; Lu, T.; Su, D. Structure of the enterovirus D68 RNA-dependent RNA polymerase in complex with NADPH implicates an inhibitor binding site in the RNA template tunnel (2020), J. Struct. Biol., 211, 107510 .